EC 1.14.14.B13: coniferylaldehyde 5-hydroxylase (BRENDA)
Reaction: coniferaldehyde + [reduced NADPH-hemoprotein reductase] + O2 = 5-hydroxyconiferaldehyde + [oxidized NADPH-hemoprotein reductase] + H2O
Class: Oxidoreductases > Acting on paired donors, with incorporation or reduction of molecular oxygen > With reduced flavin or flavoprotein as one donor, and incorporation of one atom of oxygen into the other donor
Synonyms: CYP84A1, F5H, ferulate 5-hydroxylase
BRENDA pathways: phenylpropanoid biosynthesis

Protein:
- CYP84A1 (Q42600); Arabidopsis thaliana [Humphreys 1999, Meyer 1996]

Natural substrates and products:
- coniferaldehyde + [reduced NADPH-hemoprotein reductase] + O2 -> 5-hydroxyconiferaldehyde + [oxidized NADPH-hemoprotein reductase] + H2O; Arabidopsis thaliana [Humphreys 1999]

Substrates and products:
- coniferyl alcohol + [reduced NADPH-hemoprotein reductase] + O2 -> 5-hydroxyconiferyl alcohol + [oxidized NADPH-hemoprotein reductase] + H2O; Arabidopsis thaliana [Humphreys 1999]
- ferulate + [reduced NADPH-hemoprotein reductase] + O2 -> 5-hydroxyferulate + [oxidized NADPH-hemoprotein reductase] + H2O; Arabidopsis thaliana [Humphreys 1999, Meyer 1996]

Cofactors:
- cytochrome P450 (heme-thiolate (P-450) monooxygenase); Arabidopsis thaliana [Humphreys 1999, Meyer 1996]

KM:
- 0.001 mM for coniferaldehyde (pH 7.8, 30°C); Arabidopsis thaliana [Humphreys 1999]
- 0.003 mM for coniferyl alcohol (pH 7.8, 30°C); Arabidopsis thaliana [Humphreys 1999]
- 1 mM for ferulate (pH 7.8, 30°C); Arabidopsis thaliana [Humphreys 1999]

Source tissue:
- leaf; Arabidopsis thaliana [Meyer 1996]
- stem (flowering plant stem); Arabidopsis thaliana [Humphreys 1999]

Molecular weight:
- 58000 Da (SDS-PAGE); Arabidopsis thaliana [Humphreys 1999]
- 58721 Da (calculated from sequence); Arabidopsis thaliana [Meyer 1996]

Names used:
- CYP84A1; Arabidopsis thaliana [Humphreys 1999, Meyer 1996]
- F5H; Arabidopsis thaliana [Meyer 1996]
- ferulate 5-hydroxylase; Arabidopsis thaliana [Meyer 1996]

References:
[Humphreys 1999] Humphreys, J.M.; Hemm, M.R.; Chapple, C. New routes for lignin biosynthesis defined by biochemical characterization of recombinant ferulate 5-hydroxylase, a multifunctional cytochrome P450-dependent monooxygenase (1999), Proc. Natl. Acad. Sci. USA, 96, 10045-10050 .
[Meyer 1996] Meyer, K.; Cusumano, J.C.; Somerville, C.; Chapple, C.C. Ferulate-5-hydroxylase from Arabidopsis thaliana defines a new family of cytochrome P450-dependent monooxygenases (1996), Proc. Natl. Acad.Sci. USA, 93, 6869-6874 .